SLC5A3: innate immunity interactions
Curated in InnateDB. Organism: Homo sapiens.

NFAT5 physically associates with SLC5A3 promoter (physical association; SLC5A3 DNA). chromatin immunoprecipitation assay, epithelial cell, colorectal adenocarcinoma cell line, PMID 17600221